Type: protein
Organism: Homo sapiens

Curated causal relations that act on it:
1. PRKAA1 (5'-AMP-activated protein kinase catalytic subunit alpha-1) increases the expression of [this protein] by transcriptional regulation (indirect).
  Evidence (PMID 17609368; Homo sapiens, muscle, skeletal muscle): Severalin vivostudies using aicar to activate ampk chronically determined that mitochondrial enzymes [e.g., cytochromec, uncoupling protein 3 (ucp-3)] (1518) and proteins involved in glucose uptake (glut4) (1820) are increased at the transcriptional level in skeletal muscle.

Regulated entity: UCP3
Identifier: P55916
Protein name: Putative mitochondrial transporter UCP3